Relations of Homo sapiens PTPRH in HumanCyc, through Pathway Commons
These relations were computed from reaction records, so a cited paper may support only one of the underlying steps.

PTPRH catalyses a step that precedes the step catalysed by SELENOO [PMID 30270044]; TPST1 [PMID 9501187]; TPST2.